Type: synthetic organic

Targets:
- spleen associated tyrosine kinase [SYK] (inhibitor, inhibition; pIC50 5.6; human; PMID 17601492)
- SRC proto-oncogene, non-receptor tyrosine kinase [SRC] (inhibitor, inhibition; pIC50 4.6; human; PMID 17601492)

Ligand: Syk inhibitor III